MNXR168436: reaction in the MetaNetX namespace

Reaction: octadecanoyl-CoA (MNXM1104352) + a 1-acyl-sn-glycero-3-phospho-(1D-myo-inositol) (MNXM1370030) = a 1-acyl-2-octadecanoyl-sn-glycero-3-phospho-(1D-myo-inositol) (MNXM150008) + CoA (MNXM727276)
Not balanced or not checked.
Compounds:
- octadecanoyl-CoA (MNXM1104352; chebi:57394), C39H66N7O17P3S, charge -4, SMILES CCCCCCCCCCCCCCCCCC(=O)SCCNC(=O)CCNC(=O)[C@H](O)C(C)(C)COP(=O)([O-])OP(=O)([O-])OC[C@H]1O[C@@H](N2C=NC3=C2N=CN=C3N)[C@H](O)[C@@H]1OP(=O)([O-])[O-]
- a 1-acyl-sn-glycero-3-phospho-(1D-myo-inositol) (MNXM1370030; chebi:64771), C10H17O12P*, charge -1, SMILES [*]C(=O)OC[C@@H](O)COP(=O)([O-])O[C@@H]1[C@H](O)[C@H](O)[C@@H](O)[C@H](O)[C@H]1O
- a 1-acyl-2-octadecanoyl-sn-glycero-3-phospho-(1D-myo-inositol) (MNXM150008; chebi:83939), C28H51O13P*, charge -1, SMILES [*]C(=O)OC[C@H](COP(=O)([O-])O[C@@H]1[C@H](O)[C@H](O)[C@@H](O)[C@H](O)[C@H]1O)OC(=O)CCCCCCCCCCCCCCCCC
- CoA (MNXM727276; chebi:57287), C21H32N7O16P3S, charge -4, SMILES CC(C)(COP(=O)([O-])OP(=O)([O-])OC[C@H]1O[C@@H](N2C=NC3=C2N=CN=C3N)[C@H](O)[C@@H]1OP(=O)([O-])[O-])[C@@H](O)C(=O)NCCC(=O)NCCS

The same reaction in each source database:
- Rhea 43960: a 1-acyl-sn-glycero-3-phospho-(1D-myo-inositol) + octadecanoyl-CoA = a 1-acyl-2-octadecanoyl-sn-glycero-3-phospho-(1D-myo-inositol) + CoA
